hsa-miR-6734-3p
Homo sapiens, miRTarBase

Content: experimentally tested microRNA to target interactions; genes are those of the organism named

Weak evidence from HITS-CLIP, PMID 19536157 (46):
DHODH ZFP36L1 WIPF2 CEP43 CD244 NT5DC1 FADS1 ZNF510 TMSB4X INKA2 PGAP4 RIMS3 AHCYL2 UBD APBA1 SLC39A13 CREB5 ARHGEF37 DMRTB1 CAPN6 STK25 DKK3 ANKMY1 FAM9C LLPH
LURAP1 LRSAM1 ASIC4 UTP4 PIGQ ATP2B4 BCLAF3 TMEM151A PDE4DIP DDX42 ASGR1 MN1 ITPR2 HMGCR USP3 TMEM151B MRPS15 CRY2 PRKRIP1 MAP3K2 POU5F1

Weak evidence from HITS-CLIP, PMID 23313552 (2):
PTBP1, SNAP29

Weak evidence from HITS-CLIP, PMID 23824327 (137):
A1CF, ABCA12, ABCC12, AK2, ALDOA, ANKRD50, AREL1, ARLN, AS3MT, B4GALT6, BACE2, BAHD1, BBS5, BKGD, BRS3, CCDC127, CCDC174, CCN4, CCP110, CD44, CDC42BPG, CSNK2A1, CTBP2, CUL3, CYBB,
DAAM2, DNAJC21, DPF2, DUSP10, ELP2, EPX, ERCC1, FAM234B, FBXO44, FCHSD1, G3BP2, GLIS3, GLO1, GLP1R, GPC5, GPRC5A, GSTO2, HHIPL1, HOXD4, HSPA4, HSPA6, HTR1F, IL2RA, JAGN1, KCNJ6,
LGALSL, LMX1B, LRRFIP1, LYVE1, MAFK, MDFI, MEX3A, MSANTD2, MTG1, MUC4, MYO1F, MYO5A, MYOZ3, NDUFAF6, NUDT3, NUMBL, OPTN, PADI2, PAK4, PALLD, PALM2AKAP2, PDRG1, PFKM, PKNOX2, PLAAT3,
PLCXD3, POLG, PPP3R1, PRKAA2, PRKCB, PRSS38, PTPN14, QTRT1, RAB17, RBBP4, RBM23, REEP2, RNF115, RNF122, RORA, RRM2, SACK1F, SAMHD1, SHISA9, SIAH3, SIX1, SLC22A6, SLC39A11, SLIT1, SND1,
SPNS1, SPNS2, SRRM4, SRSF1, SSTR3, STRN, SUCLG2, SYNJ2BP, TCERG1, TIPE2, TM4SF20, TMTC2, TNR, TNRC6B, TRAFD1, TRIM63, TRIM71, TTC39B, UBA6, UGT3A1, VASH2, VEGFB, VN1R1, VPS13D, WASF2,
WASF3, ZBTB40, ZBTB7A, ZCCHC8, ZDHHC5, ZFP30, ZKSCAN2, ZNF207, ZNF385D, ZNF689, ZNF740, ZSCAN29

Weak evidence from HITS-CLIP, PMID 24906430 (1):
ERBB2

Weak evidence from HITS-CLIP, PMID 27418678 (1):
- OSBPL10 (oxysterol binding protein like 10)

Weak evidence from HITS-CLIP, PMID 28735896 (2):
BCAS3 TMCC2

Weak evidence from PAR-CLIP, PMID 20371350 (3):
EFHC1 TLCD2 APLN

Weak evidence from PAR-CLIP, PMID 21572407 (3):
MAPK1, PDE12, RSL1D1

Weak evidence from PAR-CLIP, PMID 22012620 (8):
CENPK, CDKN1B, ADRB1, PHF5A, FKBP15, UMPS, ZSCAN16, PHB2

Weak evidence from PAR-CLIP, PMID 22100165 (1):
- LIPC (lipase C, hepatic type)

Weak evidence from PAR-CLIP, PMID 22291592 (1):
SLC12A7

Weak evidence from PAR-CLIP, PMID 23446348 (3):
CAPRIN1, NSFL1C, GIGYF1

Weak evidence from PAR-CLIP, PMID 23592263 (4):
- AUTS8 (Autism, susceptibility to, 8)
- CELF1 (CUGBP Elav-like family member 1)
- HMOX1 (heme oxygenase 1)
- HSPA8 (heat shock protein family A (Hsp70) member 8)

Weak evidence from PAR-CLIP, PMID 26701625 (5):
- CAPN5 (calpain 5)
- CARM1 (coactivator associated arginine methyltransferase 1)
- FBRS (fibrosin)
- GMEB2 (glucocorticoid modulatory element binding protein 2)
- LIPH (lipase H)

Weak evidence from PAR-CLIP, PMID 27292025 (4):
DDR1, LINC03040, PPM1K, RNF126
